MetaCyc pathway: cyclopropane fatty acid (CFA) biosynthesis

1 reaction in ModelSEED biochemistry, ordered through shared intermediates.

1. rxn17437 | S-adenosyl-L-methionine:unsaturated-phospholipid methyltransferase (cyclizing) | S-Adenosyl-L-methionine + Phospholipid-Olefinic-Fatty-Acids <=> S-Adenosyl-homocysteine + H+ + Phospholipid-Cyclopropane-Fatty-Acids | EC 2.1.1.79

Classes: Cyclopropane Fatty Acid Biosynthesis; Fatty Acid Biosynthesis; Fatty Acid and Lipid Biosynthesis